Pathway figure: Traditional Chinese Medicine for adjuvant treatment of breast cancer: Taohong Siwu Decoction
Paper: Traditional Chinese Medicine for adjuvant treatment of breast cancer: Taohong Siwu Decoction. Huajuan Jiang, et al. Chin Med. 2021;16:129. PMC8638166, F10
Automatic matches of the figure's words to Homo sapiens gene names (unchecked): KDR, FLT1, FLT4, VEGFA, VEGFB, VEGFC, VEGFD, PGF, MAP2K7, MAP2K1, MAP2K2, EPHB2, MAPK1, MAPK3, RICTOR, MAPKAP1, MTOR, MLST8, HIF1A, EPAS1, HIF3A, AKT1, CDKL1, CDKL2, CDKL3, CDKL4, CDKL5, CDK3, CDK4, CDK5, CDK6, CDK7, CDK8, CDK9, CDK10, CDK11A, CDK11B, CDK12, CDK13, CDK14, CDK15, CDK16, CDK17, CDK18, CDK19, CDK20, CDK1, CDK2, IFI27, PSMD9, ZNRD2, DCTN6, TMED7, H3P23, JAK1, JAK2, JAK3, TYK2, MIR222, MIR221

Caption: The key pathway diagram of THSWD in the treatment of HER-2 positive breast cancer
